Organism: Mus musculus
Source: miRTarBase
Content: experimentally tested microRNA to target interactions; genes are those of the organism named

Weak evidence from HITS-CLIP聽, PMID 24038734 (1):
- H6pd (hexose-6-phosphate dehydrogenase (glucose 1-dehydrogenase))

microRNA: hsa-miR-548bb-3p
